Automatic matches of the figure's words to Homo sapiens gene names (unchecked): LIF, LIFR, HES1, STAT3, CCND1, CASP3

Caption: Effects of TNFα on NSPC activity. TNFα treatment results in disparities in differentiation because of the subtype of TNFR (TNFR1 or TNFR2) and the age/brain region of the NSPCs. In the adult dentate gyrus (DG), TNFα induces increased neurogenesis in NSPCs through TNFR2 binding. No changes in differentiation are observed when TNFα binds to TNFR1 in the same model. In postnatal SVZ NSPCs, TNFα activates the SAPK/JNK pathway through TNFR1, resulting in increased neurogenesis. Many studies do not address the relative roles of TNFR1/TNFR2 specifically, but rather focus on intracellular signaling pathways that are activated by TNFα. In embryonic hippocampal NSPCs, TNFα results in astrogliogenesis through the activation of Hes1, an antineurogenic transcription factor. Chronic TNFα treatment results in increased expression of the proapoptotic protein, Bax, which is accompanied by activation/cleavage of caspase-3 in NSPCs. In contrast, acute TNFα treatment results in increased proliferation through NF-κB signaling. TNFα also leads to the release of LIF that activates STAT3 signaling through LIFR and promotes astrogliogenesis in NSPCs. Solid lines represent pathways that are defined in the literature, and the dotted line represents a proposed pathway. Bax, B cell lymphoma 2 associated protein; Hes1, Hairy and enhancer of split-1; LIF, leukemia inhibitory factor; NF-κB, nuclear factor kappa-light-chain-enhancer of activated B cells; NSPCs, neural stem/progenitor cells; SAPK/JNK, stress activated protein kinase/c-Jun N-terminal kinase; SVZ, subventricular zone; TNFα, tumor necrosis factor alpha.
Paper: Understanding the Role of Antiviral Cytokines and Chemokines on Neural Stem/Progenitor Cell Activity and Survival. Manisha N. Chandwani, et al. Viral Immunol. 2019 Jan 1;32(1):15-24. PMC6350063, F1
Pathway figure: Understanding the Role of Antiviral Cytokines and Chemokines on Neural Stem/Progenitor Cell Activity and Survival
